Pathway figure: RRx-001 Exerts Neuroprotection Against LPS-Induced Microglia Activation and Neuroinflammation Through Disturbing the TLR4 Pathway
Paper: RRx-001 Exerts Neuroprotection Against LPS-Induced Microglia Activation and Neuroinflammation Through Disturbing the TLR4 Pathway. Jie Fang, et al. Front Pharmacol. 2022;13:889383. PMC9020799, F11
Candidate Homo sapiens genes, from OCR of the figure and alias matching: TLR4, TIRAP, MYD88, NLRP3, TNF, IL1B

Caption: A schematic diagram of RRx-001 mediated improvement of neuroinflammation. In LPS-stimulated microglia, activated TLR4 recruits MyD88 and TIRAP to phosphorylate TAK1, which subsequently promotes the synthesis and release of pro-inflammatory cytokines by activating NF-κB and MAPK signaling pathways. Moreover, the transcriptional expression of the NLRP3 inflammasome is also increased to activate caspase-1, which leads to the maturation and release of IL-1β. In addition, the transcription and expression of Nox isoforms are mediated by transcription factors NF-κB and AP-1 to induce oxidative stress, which exacerbates inflammation through activation of these two pathways. However, RRx-001 pretreatment inhibits the activation of TAK1, resulting in the inhibition of pro-inflammatory cytokines expression, NLRP3 inflammasome activation, and Nox-mediated oxidative stress through the NF-κB and MAPK signaling pathways.
